SMC3 (Homo sapiens): relations recorded in PhosphoSitePlus

SMC3 has its phosphorylation controlled by ATM [PMID 15302935, 15737063, 16964243, 17412408, 17525332, 18442975 and 33 more]; CSNK2A1 [PMID 15302935, 15737063, 16964243, 17525332, 18442975, 18452278 and 30 more]; CSNK2A2 [PMID 15302935, 15737063, 16964243, 17525332, 18442975, 18452278 and 30 more].
SMC3 has its state changed by ATM [PMID 15302935, 15737063, 16964243, 17412408, 17525332, 18442975 and 33 more].